sn-3-O-(Geranylgeranyl)glycerol 1-phosphate (cpd02797) in ModelSEED biochemistry

formula C23H39O6P, charge -2, mass 443.0; SMILES CC(C)=CCC/C(C)=C/CC/C(C)=C/CC/C(C)=C/COC[C@H](O)COP(=O)([O-])[O-]; InChIKey BJLPWUCPFAJINB-UAQSTNRTSA-L

Synonyms: (2S)-2-hydroxy-3-[(2E,6E,10E)-3,7,11,15-tetramethylhexadeca-2,6,10,14-tetraen-1-yloxy]propyl phosphate; 3-(O-Geranylgeranyl)-sn-glycerol 1-phosphate; sn-3-O-(geranylgeranyl)glycerol 1-phosphate dianion

KEGG C04590; ChEBI 57677

Formed in:
- Geranylgeranyl diphosphate + sn-Glyceryl phosphate <=> PPi + H+ + sn-3-O-(Geranylgeranyl)glycerol 1-phosphate (rxn02903, EC 2.5.1.41)
- Glycerol-3-phosphate + Geranylgeranyl diphosphate <=> PPi + sn-3-O-(Geranylgeranyl)glycerol 1-phosphate (rxn11998, EC 2.5.1.41)
- Geranylgeranyl diphosphate + DL-Glyceryl 1-phosphate <=> PPi + sn-3-O-(Geranylgeranyl)glycerol 1-phosphate (rxn39448)
- 4 Sulfur-Acceptors + sn-3-O-phytanylglycerol 1-phosphate <=> 8 H+ + sn-3-O-(Geranylgeranyl)glycerol 1-phosphate + 4 Donor-H2 (rxn55674)
Consumed in:
- Geranylgeranyl diphosphate + sn-3-O-(Geranylgeranyl)glycerol 1-phosphate <=> PPi + 2,3-Bis-O-(geranylgeranyl)glycerol 1-phosphate (rxn03114, EC 2.5.1.42)